# Spondyloepiphyseal Dysplasia
Organism: Homo sapiens
Source: DisGeNet, disease

Members (15):
- ADAMTSL2, BCL2, COL11A1, COL2A1, COL9A1, DLL3, FLNA, FLT1, GLB1, HSPG2, KDR, SOST, TRAPPC2, TRPV4, VEGFA